One subsystem of iNJ661, a genome-scale metabolic model of Mycobacterium tuberculosis H37Rv: 10 reactions and 9 genes.

1. Nicotinate-nucleotide dimethylbenzimidazole phosphoribosyltransferase, EC 2.4.2.21
   5,6-Dimethylbenzimidazole + Nicotinate D-ribonucleotide -> N1-(5-Phospho-alpha-D-ribosyl)-5,6-dimethylbenzimidazole + H+ + Nicotinate  (cytosol)
   Genes: cobT [Rv2207]

2. GTP cyclohydrolase II
   GTP + 3 H2O -> 2 5 Diamino 6 hydroxy 4 5 phosphoribosylamino pyrimidine + Formate + 2 H+ + Diphosphate  (cytosol)
   Genes: ribA2 [Rv1415] or ribA1 [Rv1940]

3. Diaminohydroxyphosphoribosylaminopyrimidine deaminase
   2 5 Diamino 6 hydroxy 4 5 phosphoribosylamino pyrimidine + H2O + H+ -> 5-Amino-6-(5'-phosphoribosylamino)uracil + Ammonium  (cytosol)
   Genes: ribG [Rv1409]

4. 5-amino-6-(5-phosphoribosylamino)uracil reductase, EC 1.1.1.193
   5-Amino-6-(5'-phosphoribosylamino)uracil + H+ + Nicotinamide adenine dinucleotide phosphate - reduced -> 5-Amino-6-(5'-phosphoribitylamino)uracil + Nicotinamide adenine dinucleotide phosphate  (cytosol)
   Genes: ribD [Rv2671]

5. Diaminohydroxyphosphoribosylaminopryrimidine deaminase (25drapp), EC 3.5.4.26
   2,5-Diamino-6-(ribosylamino)-4-(3H)-pyrimidinone 5'-phosphate + H2O + H+ -> 5-Amino-6-(5'-phosphoribosylamino)uracil + Ammonium  (cytosol)
   Genes: ribG [Rv1409]

6. Riboflavin kinase, EC 2.7.1.26
   ATP + Riboflavin -> ADP + FMN + H+  (cytosol)
   Genes: ribF [Rv2786c]

7. FMN adenylyltransferase, EC 2.7.7.2
   ATP + FMN + H+ -> Flavin adenine dinucleotide oxidized + Diphosphate  (cytosol)
   Genes: ribF [Rv2786c]

8. Acid phosphatase (FMN), EC 3.1.3.102, 3.1.3.2
   FMN + H2O -> Phosphate + Riboflavin  (cytosol)
   Genes: sapM [Rv3310]

9. Riboflavin synthase, EC 2.5.1.9
   2 6,7-Dimethyl-8-(1-D-ribityl)lumazine -> 4-(1-D-Ribitylamino)-5-aminouracil + Riboflavin  (cytosol)
   Genes: ribC [Rv1412] and ribH [Rv1416]

10. Riboflavin synthase, EC 2.5.1.9, 2.5.1.78
   4-(1-D-Ribitylamino)-5-aminouracil + 3,4-dihydroxy-2-butanone 4-phosphate -> 6,7-Dimethyl-8-(1-D-ribityl)lumazine + 2 H2O + Phosphate  (cytosol)
   Genes: ribC [Rv1412] and ribH [Rv1416]

Genes: ribF, ribC, ribH, cobT, ribA2, ribA1, ribG, ribD, sapM

Subsystem: Riboflavin Metabolism